protein tyrosine phosphatase, non-receptor type 6 (Tyrosine-protein phosphatase non-receptor type 6, PTPN6, UniProt P29350)

Organism: Homo sapiens
EC: 3.1.3.48

Function:
Modulates signaling by tyrosine phosphorylated cell surface receptors such as KIT and the EGF receptor/EGFR. The SH2 regions may interact with other cellular components to modulate its own phosphatase activity against interacting substrates. Together with MTUS1, induces UBE2V2 expression upon angiotensin II stimulation. Plays a key role in hematopoiesis.

Regulation:
protein tyrosine phosphatase, non-receptor type 6 inhibits (-) Tyrosine-protein kinase JAK2